A drug

## Properties
  Formula: C6442H9862N1696O2028S54
  Exact mass: 145156.5627
  Mol weight: 145246.99
  Type: Peptide Monoclonal antibody
  Sequence: (Heavy chain) EIQLQQSGPE LVKPGASVKV SCKASGYSFT DYNMYWVKQS HGKSLEWIGY IDPYNGDTTY NQKFKGKATL TVDKSSSTAF IHLNSLTSED SAVYYCARSP YGHYAMDYWG QGTSVTVSSA KTTPPSVYPL APGSAAQTNS MVTLGCLVKG YFPEPVTVTW NSGSLSSGVH TFPAVLQSDL YTLSSSVTVP SSTWPSETVT CNVAHPASST KVDKKIVPRD CGCKPCICTV PEVSSVFIFP PKPKDVLTIT LTPKVTCVVV DISKDDPEVQ FSWFVDDVEV HTAQTQPREE QFNSTFRSVS ELPIMHQDWL NGKEFKCRVN SAAFPAPIEK TISKTKGRPK APQVYTIPPP KEQMAKDKVS LTCMITDFFP EDITVEWQWN GQPAENYKNT QPIMDTDGSY FVYSKLNVQK SNWEAGNTFT CSVLHEGLHN HHTEKSLSHS PGK (Light chain) DIVMTQSHKL LSTSVGDRVS ITCKASQDVS TAVDWYQQKP GQSPKLLINW ASTRHTGVPD RFTGSGSGTD YTLTISSMQA EDLALYYCRQ HYSTPFTFGS GTKLEIKRAD AAPTVSIFPP SSEQLTSGGA SVVCFLNNFY PKDINVKWKI DGSERQNGVL NSWTDQDSKD STYSMSSTLT LTKDEYERHN SYTCEATHKT STSPIVKSFN RNEC (Disulfide bridge: H22-H96, H146-H201, H221-L214, H223-H'223, H226-H'226, H228-H'228, H257-H317, H363-H421, H'22-H'96, H'146-H'201, H'221-L'214, H'257-H'317, H'363-H'421, L23-L88, L134-L194, L'23-L'88, L'134-L'194)

## Efficacy
  Antineoplastic

## Targets
  CD37

## Pathways of the targets
  Hematopoietic cell lineage (hsa04640)

This drug is Lilotomab (USAN/INN).
KEGG drug D12124

## Classification
  Target-based classification of drugs > Cell surface molecules and ligands > Other cell surface molecules > CD molecules > CD37

## Cross-references
  CAS: 1453362-55-4
  PubChem: 497620537
